Reaction: N-(4-aminobutyl)-3-aminopropanal (MNXM162714) + O2 (MNXM735438) + H2O (WATER) = Spermidine dialdehyde (MNXM162776) + NH4(+) (MNXM729302) + H2O2 (MNXM732620)
Mass and charge balanced.

The same reaction in each source database:
- BiGG: Hydrogen peroxide + Ammonium + Spermidine dialdehyde = H2O H2O + O2 O2 + Spermidine monoaldehyde 1
- VMH: Water + O2 + spermidine monoaldehyde 1 => Hydrogen peroxide + Ammonium + spermidine dialdehyde
- VMH: Water + O2 + spermidine monoaldehyde 1 => Ammonium + Hydrogen peroxide + spermidine dialdehyde
- VMH: O2 + Water + spermidine monoaldehyde 1 => Hydrogen peroxide + Ammonium + spermidine dialdehyde

Names: RE3367

Source identifiers: BiGG RE3367C, BiGG RE3367E, BiGG RE3367X, VMH RE3367C, VMH RE3367E, VMH RE3367X
MetaNetX MNXR103885
